Automatic matches of the figure's words to Homo sapiens gene names (unchecked): ELF2, EIF2A, ATF4, ATF3

Caption: PERK–eIF2α–ATF4 signaling regulates translational control and cellular adaptation during ER stress. In response to ER stress or viral infection, the ER-resident kinase PERK (EIF2AK3) phosphorylates eIF2α at Ser51. Phosphorylated eIF2α inhibits eIF2B, impairing recycling of eIF2–GDP to eIF2–GTP and reducing assembly of the translation initiation complex. This results in broad suppression of cap-dependent protein synthesis, limiting ER protein load. Despite this reduction, select transcripts containing upstream open reading frames, including ATF4, are preferentially translated. ATF4 drives expression of genes involved in amino acid metabolism, redox balance, and stress adaptation. Under sustained stress, downstream effectors such as CHOP (DDIT3) promote apoptosis, whereas GADD34–PP1 complexes facilitate eIF2α dephosphorylation to restore translation. Several flaviviruses, including Dengue and Zika viruses, transiently engage in this pathway to modulate host translation and support viral replication
Paper: Flavivirus-Induced ER Stress and Unfolded Protein Response: A Central Hub Linking Lipid Droplet Remodeling and Viral Replication. Imaan Muhammad, et al. Viruses. 2026 May;18(5). PMC13211393, F3
Pathway figure: PERK–eIF2A–ATF4 signaling regulates translational control and cellular adaptation during ER stress
